Crow-Fukase syndrome
KEGG disease H01461
Also called: POEMS syndrome
Category: Neoplasm

Crow-Fukase syndrome, also called POEMS syndrome, is a rare paraneoplastic syndrome due to an underlying plasma cell neoplasm, characterized by polyneuropathy, organomegaly, endocrinopathy, monoclonal gammopathy, and skin changes as its salient features. Major diagnostic criteria include sclerotic bone lesions, elevated serum or plasma levels of vascular endothelial growth factor (VEGF), and Castleman disease. The misdiagnosis is very common due to its rarity and complicated clinical manifestations. Recognition of the complex of clinical complications is the first step in effectively managing the disease. The pathogenesis is not well understood. VEGF appears to play an important role in the disease and is especially useful for monitoring therapy, but it is not likely the sole factor driving the disease. The most commonly used therapies include alkylators and steroids, high-dose chemotherapy with peripheral blood stem cell transplantation, lenalidomide, and bortezomib.

Classification:
Human diseases in ICD-11 classification > 02 Neoplasms > Neoplasms of haematopoietic or lymphoid tissues > Mature B-cell neoplasms > 2A83  Plasma cell neoplasms

Cross-references:
ICD-11: 2A83.Y
MeSH: D016878

References:
Dispenzieri A and Buadi FK. A review of POEMS syndrome. Oncology (Williston Park) 27:1242-50 (2013)
Cui RT et al. Incidence and risk factors of pleural effusions in patients with POEMS syndrome. Hematol Oncol 33:80-4 (2015) doi:10.1002/hon.2135
Raheja D et al. Paraproteinemic neuropathies. Muscle Nerve 51:1-13 (2015) doi:10.1002/mus.24471
